Regulon: L19_leader regulon
Species: Staphylococcus epidermidis ATCC 12228
Database: RegPrecise 3
Biological process: Ribosome biogenesis
Regulator family: RF00556
Regulog: L19_leader - Staphylococcaceae
Regulator type: RNA regulatory element
Size: 1 genes in 1 operons
Method: comparative genomics reconstruction; positions are relative to the first gene's start codon

Regulated operons:
- rplS. Element: CTATGATCCGCTGCT... at -61 (score 39.3). Genes: rplS (SE0916): LSU ribosomal protein L19p.
